MNXR160488: Formation of 1-Docosahexenoylglyceroethanolamine (Delta 4, 7, 10, 13, 16, 19), Lpe (22:6) by Phospholipase A2

Reaction: 1-Docosahexenoylglyceroethanolamine (Delta 4, 7, 10, 13, 16, 19), Lpe (22:6) (MNXM1093909) + R total 2 position (MNXM739609) = phosphatidylethanolamine (MNXM115) + H2O (WATER)
Not balanced or not checked.
Compounds:
- 1-Docosahexenoylglyceroethanolamine (Delta 4, 7, 10, 13, 16, 19), Lpe (22:6) (MNXM1093909; biggM:pe226_hs)
- R total 2 position (MNXM739609; biggM:Rtotal2), CO2*, charge -1, SMILES [*]C(=O)[O-]
- phosphatidylethanolamine (MNXM115; chebi:16038), C7H12NO8P*2, charge 0, SMILES [*]C(=O)OCC(COP(=O)(O)OCCN)OC([*])=O
- H2O (WATER; mnx:WATER), H2O, charge 0, SMILES [H]O[H]

The same reaction in each source database:
- BiGG PE226_HSPLA2 (Formation of 1-Docosahexenoylglyceroethanolamine (Delta 4, 7, 10, 13, 16, 19), Lpe (22:6) by Phospholipase A2): H+ + R total 2 position + 1-Docosahexenoylglyceroethanolamine (Delta 4, 7, 10, 13, 16, 19), Lpe (22:6) = H2O H2O + Phosphatidylethanolamine (homo sapiens)
